ST6GALNAC2
Organism: Homo sapiens

Complexes listed under this subunit:
ST6GALNAC2 x6 [PDB; PDB:6apj, PDB:6apl]